RHEA:39747: cholesterol(in) = cholesterol(out)

Left side:
- cholesterol (inside): CHEBI:16113; formula C27H46O, charge 0; SMILES CC(C)CCC[C@@H](C)[C@H]1CC[C@H]2[C@@H]3CC=C4C[C@@H](O)CC[C@]4(C)[C@H]3CC[C@]12C
Right side:
- cholesterol (outside): CHEBI:16113; formula C27H46O, charge 0; SMILES CC(C)CCC[C@@H](C)[C@H]1CC[C@H]2[C@@H]3CC=C4C[C@@H](O)CC[C@]4(C)[C@H]3CC[C@]12C
Reaction SMILES (left to right): [H][C@@]12C/C=C3/C[C@@H](O)CC[C@]3(C)[C@@]1([H])CC[C@@]1(C)[C@@]2([H])CC[C@]1([H])[C@H](C)CCCC(C)C>>[H][C@@]12C/C=C3/C[C@@H](O)CC[C@]3(C)[C@@]1([H])CC[C@@]1(C)[C@@]2([H])CC[C@]1([H])[C@H](C)CCCC(C)C
Status: approved, transport across a membrane, chemically balanced.
Cross-references: Reactome R-HSA-265443.4; Reactome R-HSA-5250531.5; Reactome R-HSA-8951850.2

Enzymes curated in Swiss-Prot (76 proteins, 25 organisms):
- Bos taurus (Bovine): PTCH1, Protein patched homolog 1 (A0AAA9S7E1; by similarity); NPC2, NPC intracellular cholesterol transporter 2 (P79345; experimental; PMID:17552909); VMP1, Vacuole membrane protein 1 (Q0VCK9; by similarity); STAR, Steroidogenic acute regulatory protein, mitochondrial (Q28918; by similarity)
- Caenorhabditis elegans: ncr-2, NPC intracellular cholesterol transporter 1 homolog 2 (P34389; by similarity); ncr-1, NPC intracellular cholesterol transporter 1 homolog 1 (Q19127; by similarity); chup-1, Cholesterol uptake protein 1 (Q9GYF0; physiological direction right-to-left; experimental; PMID:22479487)
- Homo sapiens (Human): NPC1, NPC intracellular cholesterol transporter 1 (O15118; experimental; PMID:18772377); STAR, Steroidogenic acute regulatory protein, mitochondrial (P49675; experimental; PMID:12530629, PMID:7761400, PMID:7892608); NPC2, NPC intracellular cholesterol transporter 2 (P61916; physiological direction left-to-right; experimental; PMID:18772377); PTCH1, Protein patched homolog 1 (Q13635; experimental; PMID:37611095, PMID:31548691); STARD3, StAR-related lipid transfer protein 3 (Q14849; experimental; PMID:11053434, PMID:15930133, PMID:22514632, PMID:28377464, PMID:33124732); GRAMD1B, Protein Aster-B (Q3KR37; by similarity); TMEM41B, Transmembrane protein 41B (Q5BJD5; experimental; PMID:33929485); PDZD8, PDZ domain-containing protein 8 (Q8NEN9; experimental; PMID:40839735); STARD4, StAR-related lipid transfer protein 4 (Q96DR4; experimental; PMID:18403318); VMP1, Vacuole membrane protein 1 (Q96GC9; experimental; PMID:33929485); NPC1L1, NPC1-like intracellular cholesterol transporter 1 (Q9UHC9; curator inference; PMID:15671032, PMID:22095670); PTCH2, Protein patched homolog 2 (Q9Y6C5; by similarity)
- Mus musculus (Mouse): Pdzd8, PDZ domain-containing protein 8 (B9EJ80; experimental; PMID:36465123); Ptch2, Protein patched homolog 2 (O35595; by similarity); Npc1, NPC intracellular cholesterol transporter 1 (O35604; by similarity); Star, Steroidogenic acute regulatory protein, mitochondrial (P51557; by similarity); Ptch1, Protein patched homolog 1 (Q61115; experimental; PMID:30415841, PMID:34698632, PMID:21931618); Stard3, StAR-related lipid transfer protein 3 (Q61542; by similarity); Npc1l1, NPC1-like intracellular cholesterol transporter 1 (Q6T3U4; curator inference; PMID:15173162, PMID:15671032); Gramd1b, Protein Aster-B (Q80TI0; experimental; PMID:30220461); Tmem41b, Transmembrane protein 41B (Q8K1A5; by similarity); Stard4, StAR-related lipid transfer protein 4 (Q99JV5; by similarity); Vmp1, Vacuole membrane protein 1 (Q99KU0; by similarity); Npc2, NPC intracellular cholesterol transporter 2 (Q9Z0J0; experimental; PMID:26296895)
- Plasmodium falciparum (isolate 3D7): PF3D7_0629900, CRAL/TRIO domain-containing lipid transfer protein (C6KTD4; experimental; PMID:39426587); NCR1, Niemann-Pick type C1-related protein (Q8I266; experimental; PMID:39693420)
- Rattus norvegicus (Rat): Star, Steroidogenic acute regulatory protein, mitochondrial (P97826; by similarity); Tmem41b, Transmembrane protein 41B (Q5FVN2; by similarity); Npc1l1, NPC1-like intracellular cholesterol transporter 1 (Q6T3U3; experimental; PMID:17135346); Vmp1, Vacuole membrane protein 1 (Q91ZQ0; by similarity)
- Canis lupus familiaris (Dog) (Canis familiaris): NPC2, NPC intracellular cholesterol transporter 2 (Q28895; by similarity)
- Cynops pyrrhogaster (Japanese fire-bellied newt) (Molge pyrrhogaster): PTC2, Protein patched homolog 2 (O42334; by similarity); PTC1, Protein patched homolog 1 (O42335; by similarity)
- Danio rerio (Zebrafish) (Brachydanio rerio): tmem41b, Transmembrane protein 41B (A1A5V7; by similarity); vmp1, Vacuole membrane protein 1 (Q6NYY9; by similarity); ptch1, Protein patched homolog 1 (Q98864; by similarity); stard3, StAR-related lipid transfer protein 3 (Q9DFS4; by similarity); star, Steroidogenic acute regulatory protein, mitochondrial (Q9DG10; by similarity); npc2, NPC intracellular cholesterol transporter 2 (Q9DGJ3; by similarity)
- Dictyostelium discoideum (Social amoeba): vmp1, Vacuole membrane protein 1 homolog (Q54NL4; by similarity)
- Drosophila melanogaster (Fruit fly): ptc, Protein patched (P18502; by similarity); Npc1b, NPC intracellular cholesterol transporter 1 homolog 1b (Q9VRC9; by similarity)
- Equus caballus (Horse): STAR, Steroidogenic acute regulatory protein, mitochondrial (O46689; by similarity)
- Gallus gallus (Chicken): TMEM41B, Transmembrane protein 41B (Q5ZIL6; by similarity); PTCH1, Protein patched homolog 1 (Q90693; by similarity); STAR, Steroidogenic acute regulatory protein, mitochondrial (Q9DG09; by similarity)
- Macaca fascicularis (Crab-eating macaque) (Cynomolgus monkey): NPC2, NPC intracellular cholesterol transporter 2 (P61918; by similarity)
- Macaca mulatta (Rhesus macaque): STARD3, StAR-related lipid transfer protein 3 (F7B909; by similarity)
- Oncorhynchus mykiss (Rainbow trout) (Salmo gairdneri): star, Steroidogenic acute regulatory protein, mitochondrial (Q9DEB4; by similarity)
- Ovis aries (Sheep): STAR, Steroidogenic acute regulatory protein, mitochondrial (P79245; by similarity)
- Pan troglodytes (Chimpanzee): NPC2, NPC intracellular cholesterol transporter 2 (P61917; by similarity)
- Pongo abelii (Sumatran orangutan) (Pongo pygmaeus abelii): VMP1, Vacuole membrane protein 1 (Q5R9K4; by similarity); TMEM41B, Transmembrane protein 41B (Q5RBZ8; by similarity)
- Salvelinus alpinus (Arctic char) (Salmo alpinus): star, Steroidogenic acute regulatory protein (P58864; by similarity)
- Salvelinus fontinalis (Brook trout) (Salmo fontinalis): stard3, StAR-related lipid transfer protein 3 (Q90ZB9; by similarity); star, Steroidogenic acute regulatory protein, mitochondrial (Q9DE06; by similarity)
- Sus scrofa (Pig): NPC2, NPC intracellular cholesterol transporter 2 (O97763; by similarity); NPC1, NPC intracellular cholesterol transporter 1 (P56941; by similarity); STAR, Steroidogenic acute regulatory protein, mitochondrial (Q28996; by similarity)
- Toxoplasma gondii (strain ATCC 50611 / Me49): NCR1, Niemann-Pick type C1-related protein (A0A125YWU9; by similarity)
- Xenopus laevis (African clawed frog): ptch1.L, Protein patched homolog 1.L (A0A1L8HYE8; by similarity); tmem41b, Transmembrane protein 41B (Q5U4K5; by similarity); vmp1, Vacuole membrane protein 1 (Q6INE8; by similarity); ptch2.L, Protein patched homolog 2.L (Q6IRA5; by similarity); ptch1.S, Protein patched homolog 1.S (Q98SW6; by similarity); ptch2.S, Protein patched homolog 2.S (Q9DEF3; by similarity); star, Steroidogenic acute regulatory protein (Q9DG08; by similarity)
- Xenopus tropicalis (Western clawed frog) (Silurana tropicalis): tmem41b, Transmembrane protein 41B (A4II98; by similarity); vmp1, Vacuole membrane protein 1 (Q68EQ9; by similarity)

Literature: PMID:22179027, PMID:17552909, PMID:18772377, PMID:39426587, PMID:17135346
